Pathway figure: Landscape of Genetic Mutations in Appendiceal Cancers
Paper: Landscape of Genetic Mutations in Appendiceal Cancers. Marian Constantin, et al. Cancers (Basel). 2023 Jul;15(14):3591. PMC10377024, F5
Possible Homo sapiens genes, matched automatically to the figure's text: TP53, CDKN1A, ATM, ATR, TGFBR1, TGFBR2

Caption: TP53 signaling pathway in cancer, pointing out the appendiceal cancer types in which TP53 gene is mutated (adapted from KEGG Pathways, 2020 []).
